amylose(n) (cpd16142) in ModelSEED biochemistry

Consumed in:
- H2O + amylose(n) <=> D-Glucose + amylose(n-1) (rxn11058)
- H2O + amylose(n) <=> maltodextrin(m) + amylose(n-m) (rxn11059)
- H2O + amylose(n) <=> Maltose + amylose(n-2) (rxn11060)